Dikicioglu2018 - Genome-scale metabolic model of Saccharomyces cerevisiae including comprehensive iron metabolism network (BioModels MODEL1709260000): genome-scale metabolic model of Saccharomyces cerevisiae S288C
This SBML representation of the yeast metabolic network is made available under the Creative Commons Attribution-Share Alike 3.0 Unported Licence (see www.creativecommons.org).

The model has 3597 reactions, 3543 metabolites and 963 genes. Metabolites by compartment: cytoplasm 1089, mitochondrion 440, endoplasmic reticulum membrane 273, cell envelope 268, mitochondrial membrane 229, extracellular 193, boundary 174, lipid particle 162, peroxisome 141, vacuolar membrane 128, endoplasmic reticulum 125, nucleus 112, Golgi membrane 102, Golgi 67, vacuole 37, peroxisomal membrane 3.
The model assigns no subsystems; reactions are grouped by the KEGG pathway of their KEGG reaction, so a group may be only a fragment of its pathway.

Subsystems (reactions, genes):
- Reactions with no subsystem: 1799, 382
- Transport reactions: 1308, 234
- Purine metabolism: 47, 39
- Pyrimidine metabolism: 36, 31
- Aminoacyl-tRNA biosynthesis: 35, 36
- Pyruvate metabolism: 31, 35
- Carbon fixation pathways in prokaryotes: 26, 19
- Cysteine and methionine metabolism: 23, 18
- Phenylalanine, tyrosine and tryptophan biosynthesis: 20, 14
- Glycine, serine and threonine metabolism: 19, 19
- Alanine, aspartate and glutamate metabolism: 18, 19
- One carbon pool by folate: 18, 15
- Methane metabolism: 18, 21
- Porphyrin and chlorophyll metabolism: 17, 19
- Valine, leucine and isoleucine biosynthesis: 16, 9
- Glycolysis / Gluconeogenesis: 16, 18
- Arginine and proline metabolism: 16, 15
- Carbon fixation in photosynthetic organisms: 15, 13
- Amino sugar and nucleotide sugar metabolism: 14, 16
- Glyoxylate and dicarboxylate metabolism: 14, 12
- Folate biosynthesis: 12, 9
- Tryptophan metabolism: 12, 16
- Citrate cycle (TCA cycle): 12, 12
- Nicotinate and nicotinamide metabolism: 12, 14
- Riboflavin metabolism: 11, 10
- Pantothenate and CoA biosynthesis: 11, 14
- Ubiquinone and other terpenoid-quinone biosynthesis: 11, 13
- Terpenoid backbone biosynthesis: 11, 11
- Glutathione metabolism: 11, 17
- Lysine biosynthesis: 10, 11
- Histidine metabolism: 9, 8
- Sphingolipid metabolism: 9, 14
- Steroid biosynthesis: 9, 10
- Glycerophospholipid metabolism: 8, 8
- Thiamine metabolism: 8, 8
- Valine, leucine and isoleucine degradation: 8, 3
- Butanoate metabolism: 6, 5
- Propanoate metabolism: 6, 9
- Fatty acid elongation: 6, 3
- Fatty acid degradation: 6, 3
- Phenylalanine metabolism: 6, 10
- Pentose and glucuronate interconversions: 6, 5
- Glucosinolate biosynthesis: 6, 2
- Starch and sucrose metabolism: 5, 18
- Fatty acid biosynthesis: 5, 6
- Sulfur metabolism: 5, 4
- Fructose and mannose metabolism: 5, 6
- Galactose metabolism: 5, 4
- Inositol phosphate metabolism: 5, 4
- Pentose phosphate pathway: 4, 6
- Biotin metabolism: 4, 3
- Glycerolipid metabolism: 4, 7
- Tyrosine metabolism: 4, 4
- Lysine degradation: 3, 5
- Vitamin B6 metabolism: 3, 2
- beta-Alanine metabolism: 3, 3
- Butirosin and neomycin biosynthesis: 3, 4
- Novobiocin biosynthesis: 3, 3
- Isoquinoline alkaloid biosynthesis: 3, 3
- Tetracycline biosynthesis: 2, 3
- Aflatoxin biosynthesis: 2, 3
- N-Glycan biosynthesis: 2, 2
- Cyanoamino acid metabolism: 2, 2
- Streptomycin biosynthesis: 2, 5
- Synthesis and degradation of ketone bodies: 2, 1
- Arachidonic acid metabolism: 2, 1
- Biosynthesis of unsaturated fatty acids: 2, 1
- Tropane, piperidine and pyridine alkaloid biosynthesis: 2, 2
- Benzoate degradation: 1, 0
- Styrene degradation: 1, 2
- Biosynthesis of type II polyketide products: 1, 1
- Nitrogen metabolism: 1, 1
- C5-Branched dibasic acid metabolism: 1, 2
- Sesquiterpenoid and triterpenoid biosynthesis: 1, 1

Biomass reaction yeast 5 biomass pseudoreaction: 1.14 (1->3)-beta-D-glucan + 0.051 AMP + 59.3 ATP + 0.05 CMP + 0.00359 dAMP + 0.00243 dCMP + 0.00243 dGMP + 0.00359 dTMP + 0.519 glycogen + 0.051 GMP + 59.3 H2O + 0.357 L-alanine + 0.136 L-arginine + 0.172 L-asparagine + 0.172 L-aspartate + 0.0429 L-cysteine + 0.268 L-glutamate + 0.268 L-glutamine + 0.325 L-glycine + 0.075 L-histidine + 0.172 L-isoleucine + 0.25 L-leucine + 0.239 L-lysine + 0.05 L-methionine + 0.114 L-phenylalanine + 0.129 L-proline + 0.254 L-serine + 0.197 L-threonine + 0.028 L-tryptophan + 0.0965 L-tyrosine + 0.257 L-valine + lipid + 0.821 mannan + 0.0009 riboflavin + 0.02 sulphate + 0.0234 trehalose + 0.067 UMP => 59.3 ADP + biomass + 58.7 H+ + 59.3 phosphate

Biomass reaction yeast 6 biomass pseudoreaction: 1.1348 (1->3)-beta-D-glucan [cytoplasm] + 0.046 AMP [cytoplasm] + 59.276 ATP [cytoplasm] + 0.0447 CMP [cytoplasm] + 0.0036 dAMP [cytoplasm] + 0.0024 dCMP [cytoplasm] + 0.0024 dGMP [cytoplasm] + 0.0036 dTMP [cytoplasm] + 0.5185 glycogen [cytoplasm] + 0.046 GMP [cytoplasm] + 59.276 H2O [cytoplasm] + lipid [cytoplasm] + 0.8079 mannan [cytoplasm] + 0.00099 riboflavin [cytoplasm] + 0.02 sulphate [cytoplasm] + 0.0234 trehalose [cytoplasm] + 0.0599 UMP [cytoplasm] + 1.1348 (1->6)-beta-D-glucan [cell envelope] + 0.4588 Ala-tRNA(Ala) [cytoplasm] + 0.1607 Arg-tRNA(Arg) [cytoplasm] + 0.1017 Asn-tRNA(Asn) [cytoplasm] + 0.2975 Asp-tRNA(Asp) [cytoplasm] + 0.0066 Cys-tRNA(Cys) [cytoplasm] + 0.1054 Gln-tRNA(Gln) [cytoplasm] + 0.3018 Glu-tRNA(Glu) [cytoplasm] + 0.2904 Gly-tRNA(Gly) [cytoplasm] + 0.0663 His-tRNA(His) [cytoplasm] + 0.1927 Ile-tRNA(Ile) [cytoplasm] + 0.2964 Leu-tRNA(Leu) [cytoplasm] + 0.2862 Lys-tRNA(Lys) [cytoplasm] + 0.0507 Met-tRNA(Met) [cytoplasm] + 0.1339 Phe-tRNA(Phe) [cytoplasm] + 0.1647 Pro-tRNA(Pro) [cytoplasm] + 0.1854 Ser-tRNA(Ser) [cytoplasm] + 0.1914 Thr-tRNA(Thr) [cytoplasm] + 0.0284 Trp-tRNA(Trp) [cytoplasm] + 0.102 Tyr-tRNA(Tyr) [cytoplasm] + 0.2646 Val-tRNA(Val) [cytoplasm] => 59.276 ADP [cytoplasm] + biomass [cytoplasm] + 59.305 H+ [cytoplasm] + 58.7 phosphate [cytoplasm] + 0.4588 tRNA(Ala), cytoplasmic [cytoplasm] + 0.1607 tRNA(Arg), cytoplasmic [cytoplasm] + 0.1017 tRNA(Asn), cytoplasmic [cytoplasm] + 0.2975 tRNA(Asp), cytoplasmic [cytoplasm] + 0.0066 tRNA(Cys), cytoplasmic [cytoplasm] + 0.1054 tRNA(Gln), cytoplasmic [cytoplasm] + 0.3018 tRNA(Glu), cytoplasmic [cytoplasm] + 0.2904 tRNA(Gly), cytoplasmic [cytoplasm] + 0.0663 tRNA(His), cytoplasmic [cytoplasm] + 0.1927 tRNA(Ile), cytoplasmic [cytoplasm] + 0.2964 tRNA(Leu), cytoplasmic [cytoplasm] + 0.2862 tRNA(Lys), cytoplasmic [cytoplasm] + 0.0507 tRNA(Met), cytoplasmic [cytoplasm] + 0.1339 tRNA(Phe), cytoplasmic [cytoplasm] + 0.1647 tRNA(Pro), cytoplasmic [cytoplasm] + 0.1854 tRNA(Ser), cytoplasmic [cytoplasm] + 0.1914 tRNA(Thr), cytoplasmic [cytoplasm] + 0.0284 tRNA(Trp), cytoplasmic [cytoplasm] + 0.102 tRNA(Tyr), cytoplasmic [cytoplasm] + 0.2646 tRNA(Val), cytoplasmic [cytoplasm]